# ArgR - Staphylococcaceae

Organism: Staphylococcaceae
Source: RegPrecise 3
Regulator type: Transcription factor
Regulation mode: repressor
Genomes: Staphylococcus aureus subsp. aureus N315 (16 genes); Staphylococcus epidermidis ATCC 12228 (15 genes); Staphylococcus haemolyticus JCSC1435 (10 genes); Staphylococcus saprophyticus subsp. saprophyticus ATCC 15305 (12 genes); Staphylococcus carnosus subsp. carnosus TM300 (10 genes); Macrococcus caseolyticus JCSC5402 (6 genes); Staphylococcus capitis SK14 (11 genes)
Most common sites: ATGTATAAATATTCGT, TTGCATTATTATTAAA, ATGTATAATAATGTAT, TTGTATATTTATGTAA, ATATATTAATATTAAT, ATTAATATTAATTCTT

Regulated gene orthologs, most conserved first:
- artPQ (Arginine ABC transporter, substrate-binding and permease protein): 7 of 7 genomes (SA1675, SE1541, SH1104, SSP0936, Sca_1432, MCCL_1584, STACA0001_0720)
- artM (Arginine ABC transporter, ATP-binding protein): 7 of 7 genomes (SA1674, SE1540, SH1105, SSP0938, Sca_1431, MCCL_1583, STACA0001_0719)
- recN (DNA repair protein): 7 of 7 genomes (SA1350, SE1200, SH1396, SSP1235, Sca_1143, MCCL_1164, STACA0001_1757)
- argG (argininosuccinate synthase): 7 of 7 genomes (SA0822, SE0657, SH1989, SSP1814, Sca_0569, MCCL_0587, STACA0001_0165)
- argH (argininosuccinate lyase): 7 of 7 genomes (SA0821, SE0656, SH1990, SSP1815, Sca_0568, MCCL_0586, STACA0001_0166)
- argR (arginine repressor): 6 of 7 genomes (SE1201, SH1395, SSP1234, Sca_1144, MCCL_1165, STACA0001_1758)
- cudT (choline transporter): 5 of 7 genomes (SA2408, SE2168, SH0426, SSP0193, Sca_2165)
- arcA (arginine deiminase): 5 of 7 genomes (SA2428, SE2217, SH0367, Sca_2085, STACA0001_1845)
- arcD (arginine/ornithine antiporter): 5 of 7 genomes (SA2426, SE2215, SH0368, Sca_2084, STACA0001_1843)
- arcR (transcription regulator of arginine catabolism, Crp/Fnr family): 5 of 7 genomes (SA2424, SE2214, SH0369, Sca_2083, STACA0001_1841)
- rocD (ornithine aminotransferase): 3 of 7 genomes (SA0179, SE1209, SSP0220)
- argC (N-acetylglutamate gamma-semialdehyde dehydrogenase): 3 of 7 genomes (SA0178, SE1212, SSP0221)
- argJ (glutamate N-acetyltransferase): 3 of 7 genomes (SA0177, SE1211, SSP0222)
- argB (N-acetylglutamate 5-phosphotransferase): 3 of 7 genomes (SA0176, SE1210, SSP0223)
- arcB (ornithine carbamoyltransferase): 3 of 7 genomes (SA2427, SE2216, STACA0001_1844)
- arcC (carbamate kinase): 2 of 7 genomes (SA2425, STACA0001_1842)
- ahrC (arginine repressor): 1 of 7 genomes (SA1351)

Biological process: Arginine biosynthesis; Arginine degradation
Effector: Arginine
Regulator family: ArgR
